Rims1
Organism: Mus musculus
Protein name: Regulating synaptic membrane exocytosis protein 1

Ligands in cell-cell communication lists:
1. Cacna1c (Voltage-dependent L-type calcium channel subunit alpha-1C): listed by Baccin 2020; most lists have ligand and receptor the other way round; membrane ligand; curators' verdict: not expressed